MNXR193884: reaction in the MetaNetX namespace

Reaction: sulfur + arsenous acid = sulfanylarsonate + 2 H(+)
Mass and charge balanced.
Compounds:
- sulfur (MNXM1107418; chebi:26833), S, charge 0, SMILES S
- arsenous acid (MNXM739275; chebi:49900), H3AsO3, charge 0, SMILES [H]O[As](O[H])O[H]
- sulfanylarsonate (MNXM1132891; metacycM:CPD-24395), HAsO3S, charge -2, SMILES [H]S[As](=O)([O-])[O-]
- H(+) (MNXM1; mnx:PROTON), H, charge 1, SMILES [H+]

The same reaction in each source database:
- MetaCyc RXN-22402: arsenous acid + sulfur(0) => sulfanylarsonate + 2 H+
